Ell (MGI:MGI:109377)
GO-CAM causal activity model. Organism: Mus musculus.

Annotated activities:
- Ell acts causally upstream of or within in utero embryonic development [PMID 11118326]